Reaction: 2 oxidized [2Fe-2S]-[ferredoxin] (MNXM1089881) + an aldehyde (MNXM277) + H2O (WATER) = 2 reduced [2Fe-2S]-[ferredoxin] (MNXM1089882) + a carboxylate (MNXM739611)
Not balanced or not checked.

The same reaction in each source database:
- Rhea: an aldehyde + 2 oxidized [2Fe-2S]-[ferredoxin] + H2O = a carboxylate + 2 reduced [2Fe-2S]-[ferredoxin] + 3 H(+)

Names: aldehyde ferredoxin oxidoreductase
EC numbers: 1.2.7.5 (aldehyde ferredoxin oxidoreductase)
Source identifiers: Rhea 16421
MetaNetX MNXR165802
